ATP-binding cassette sub-family F member 1 (gene ABCF1, UniProt Q8NE71, HMDBP10763, locus 6p21.33); also called ATP-binding cassette 50, TNF-alpha-stimulated ABC protein

Organism: Homo sapiens
Location: Cytoplasmic
General function: Involved in ATP binding
Specific function: May function in mRNA translation
Domains: ABC_tran (PF00005)

Associated metabolites
Adenosine triphosphate

Gene Ontology
Function: hydrolase activity, acting on acid anhydrides, in phosphorus-containing anhydrides; pyrophosphatase activity; nucleoside-triphosphatase activity; atpase activity; adenyl nucleotide binding; hydrolase activity; catalytic activity; nucleotide binding; binding; nucleoside binding; purine nucleoside binding; adenyl ribonucleotide binding; atp binding; hydrolase activity, acting on acid anhydrides

References
PMID 14574404, PMID 15489334, PMID 18669648, PMID 19690332, PMID 15302935, PMID 17081983, PMID 18187866, PMID 18088087, PMID 19413330, PMID 17525332, PMID 16964243, PMID 17974005, PMID 17287340, PMID 18318008, PMID 17370265, PMID 16083285, PMID 9790762